Caption: Proposed pathway for the biosynthesis of aromatic amino acids phenylalanine, tyrosine and tryptophan in P. putida KT2440. Chorismate is the ultimate common precursor of all three aromatic acids. The enzymes are TrpE (anthranilate synthase component I), TrpG (anthranilate synthase component II), TrpD (anthranilate phosphoribosyltransferase), TrpF (N‐5′‐phosphoribosyl)anthranilate isomerase, TrpC (indole‐3‐glycerol‐phosphate synthase), TrpA (tryptophan synthase alpha‐subunit), TrpB (tryptophan synthase subunit beta), PheA (chorismate mutase/prephenate dehydratase), PP1770 or TyrA (prephenate dehydrogenase, putative/3‐phosphoshikimate 1‐carboxyvinyltransferase), TyrB‐1 (aromatic‐amino‐acid aminotransferase) and PhhA (phenylalanine‐4‐hydrolase).
Paper: Functional analysis of aromatic biosynthetic pathways in Pseudomonas putida KT2440. M. Antonia Molina‐Henares, et al. Microb Biotechnol. 2009 Jan;2(1):91-100. PMC3815424, F1
Pathway figure: Proposed pathway for the biosynthesis of aromatic amino acids phenylalanine, tyrosine and tryptophan in P
